JDP2 (Homo sapiens): relations recorded in Comparative Toxicogenomics Database
This database curates links between chemicals and genes. Its gene-to-gene pairs are inferred by rule, often only because both genes are linked to the same chemical, so the cited papers may not show a direct effect.

JDP2 has its expression controlled by INS [PMID 28628672]; NOG [PMID 27188386].
JDP2 has its state changed by AQP7 [PMID 11972053, 32406909]; AQP9 [PMID 11972053, 19341753, 32406909]; AS3MT [PMID 28537708, 32406909]; CTSL [PMID 23968587, 32406909]; GSTO1 [PMID 16930657, 32406909]; PNP [PMID 12928150, 19248796, 32406909]; SLCO1B1 [PMID 16479312, 32406909].
JDP2 is affected by (+)-catechin [PMID 24763279]; 17beta-estradiol [PMID 18556351]; 2,3,7,8-tetrachlorodibenzodioxine [PMID 21570461, 22298810, 22574217, 28922406]; 3-isobutyl-1-methyl-7H-xanthine [PMID 28628672]; 4,4'-sulfonyldiphenol [PMID 28628672, 31601247]; CGP 52608 [PMID 28238834]; CH-223191 [PMID 28655636]; Copper [PMID 20971185]; N(alpha)-methyl-L-tryptophan [PMID 31054353]; N-methyl-4-phenylpyridinium [PMID 24810058, 28801915]; S-(1,2-dichlorovinyl)-L-cysteine [PMID 33725128]; T-2 toxin [PMID 31863870]; Zinc deficiency [PMID 18593933]; acrylamide [PMID 32763439]; aflatoxin B1 [PMID 20106945, 27153756]; ampicillin [PMID 21632981]; aristolochic acid A [PMID 33212167]; arsenite(3-) [PMID 32406909]; atrazine [PMID 22378314]; benzo[a]pyrene [PMID 20106945, 21632981]; benzo[e]pyrene [PMID 30157460]; bisphenol A [PMID 28628672, 31601247]; bisphenol F [PMID 28628672]; cadmium atom [PMID 24376830]; carbamazepine [PMID 25979313].
JDP2 is affected by cisplatin [PMID 27594783]; copper(II) oxide [PMID 22077320]; copper(II) sulfate [PMID 19549813]; cyclosporin A [PMID 20106945, 21632981, 25562108]; dexamethasone [PMID 28628672]; dorsomorphin [PMID 27188386]; entinostat [PMID 26272509, 27188386]; hydrogen peroxide [PMID 20044591]; indometacin [PMID 28628672]; iron dichloride [PMID 35984750]; lithium chloride [PMID 23527032]; methapyrilene [PMID 30157460]; methyl methanesulfonate [PMID 23649840]; methylmercury chloride [PMID 28001369]; niclosamide [PMID 36318118]; ozone [PMID 35430440]; p-chloromercuribenzoic acid [PMID 26272509, 27188386]; panobinostat [PMID 26272509, 27188386]; paracetamol [PMID 29067470, 33387578]; progesterone [PMID 18037150]; quercetin [PMID 21632981]; resorcinol [PMID 22623647]; rotenone [PMID 29955902]; sodium arsenite [PMID 29361514, 34032870]; sunitinib [PMID 31533062].
JDP2 is affected by triclosan [PMID 29596926, 30510588]; urethane [PMID 28818685]; valproic acid [PMID 23179753, 24383497, 26272509, 27188386].
JDP2 is in a complex with G3BP1; RORA.